C1b-C2x:*-*:C1b+C2c-C1x+C2y; C1b-C2x:O2b+*-*+C1y:C2b-C2x; C2b-C1y:*-C2x:C1b+C2c-C1x+C1c; C2c-C1c:*-*:C1a+C1a+C2b-C1a+C1a+C1y
KEGG reaction class RC02424 (atom-type changes at the reaction centre, the different atoms and the matched atoms)

Substrate-product pairs
* Geranylgeranyl diphosphate / Cembrene

Reactions
* Geranylgeranyl diphosphate <=> Cembrene (R06321)

Pathways
* Diterpenoid biosynthesis (rn00904)
* Biosynthesis of secondary metabolites (rn01110)
